Organism: Corynebacterium glutamicum ATCC 13032
Source: Abasy Atlas
Method: natural decomposition of the regulatory network into locally independent modules

Genes:
- amt: high-affinity ammonia permease
- amtB: low affinity ammonium uptake protein
- amtR: transcription regulator AmtR
- cg0104: creatinine deaminase
- cg1065: ABC-type branched-chain amino acid transport systems, ATPase component
- cg1066: ABC-type branched-chain amino acid transport systems, ATPase component
- cg1295: alpha/beta hydrolase
- cg1296: non-ribosomal peptide synthetase module and related proteins
- cg1646: ABC-type multidrug transport system, ATPase component
- cg1647: ABC-type multidrug transport system, permease component
- cg1783: sarcosine oxidase-N-terminal fragment
- cg1784: ornithine cyclodeaminase
- cg2183
- crnT: major facilitator superfamily permease
- dapD: tetrahydrodipicolinate succinylase
- glnA: glutamine synthetase I
- glnD: PII uridylyl-transferase
- glnK: nitrogen regulatory protein PII
- gluD: glutamate permease
- hkm: sensor histidine kinase of two-component system, fragment
- oppD: peptide ABC transporter ATPase
- urtA: ABC-type branched-chain amino acid transport systems, component
- urtB: branched chain amino acid ABC transporter permease
- urtC: branched chain amino acid ABC transporter permease

Regulatory module: Module M10.9: amino acid transport
Enriched processes: amino acid transport (GO:0006865, q = 2.4e-02)
